Pathway: LPS lipid A biosynthesis
Organism: Shewanella baltica (strain OS185)

Class: Bacterial outer membrane biogenesis

Member: Bifunctional protein GlmU, gene glmU (Shew185_4363), UniProt A6WUI8, EC 2.7.7.23, 2.3.1.157
  alpha-D-glucosamine 1-phosphate + acetyl-CoA = N-acetyl-alpha-D-glucosamine 1-phosphate + CoA + H(+) [RHEA:13725]
  N-acetyl-alpha-D-glucosamine 1-phosphate + UTP + H(+) = UDP-N-acetyl-alpha-D-glucosamine + diphosphate [RHEA:13509]
  Cofactors: Mg(2+)
  Location: Cytoplasm
  Evidence for the pathway: by sequence model
